# carboxylesterase 3/5
KEGG ortholog K15743
Symbol: CES3_5
EC: 3.1.1.1

## Functional classification
  Enzymes > 3. Hydrolases > 3.1  Acting on ester bonds > 3.1.1  Carboxylic-ester hydrolases > 3.1.1.1  carboxylesterase

## Genes in model organisms
  Homo sapiens (human): CES5A, CES3
  Rattus norvegicus (rat): Ces5a, Ces3a

## Cross-references
  GO:
  CAZy:

## References
  Aida K et al. Cloning and nucleotide sequence of a novel, male-predominant carboxylesterase in mouse liver. Biochim Biophys Acta 1174:72-4 (1993) PMID:7916639
  Holmes RS et al. Mammalian carboxylesterase 3: comparative genomics and proteomics. Genetica 138:695-708 (2010) doi:10.1007/s10709-010-9438-z
